Reaction: H2O + L-Alanylglycine <-> Glycine + L-Alanine (SABIO-RK)

Hordeum vulgare: leucyl aminopeptidase (EC 3.4.11.1). Source: Purification and partial characterization of barley leucine aminopeptidase (PMID 16659173).
  - H2O + L-Alanylglycine => L-Alanine + Glycine; activated by Mg2+
Rattus norvegicus: membrane alanyl aminopeptidase (EC 3.4.11.2), Anpep (P15684). Source: Glutathione-degrading enzymes of microvillus membranes (PMID 6122685).
  - H2O + L-Alanylglycine => Glycine + L-Alanine; tissue kidney; pH 8, 37 °C; Vmax 0.0005583 mol s^-1 g^-1, Km(L-Alanylglycine) 0.0034 M
Rattus norvegicus: membrane dipeptidase (EC 3.4.13.19), Dpep1 (P31430). Source: Glutathione-degrading enzymes of microvillus membranes (PMID 6122685).
  - L-Alanylglycine + H2O => L-Alanine + Glycine; tissue kidney; pH 8, 37 °C; Km(L-Alanylglycine) 0.0008 M, concentration(L-Alanylglycine) 0 to 0.0025 M, Vmax 0.0215 mol s^-1 g^-1
  - H2O + L-Alanylglycine => L-Alanine + Glycine; tissue kidney; inhibited by L-Cysteinylglycine; rate law Competitive inhibition; pH 8, 37 °C; Ki(L-Cysteinylglycine) 2e-05 M, concentration(L-Alanylglycine) 0 to 0.0025 M
  - H2O + L-Alanylglycine => L-Alanine + Glycine; tissue kidney; inhibited by L-Penicillamine; rate law Noncompetitive inhibition; pH 8, 37 °C; concentration(L-Alanylglycine) 0 to 0.0025 M, Ki(L-Penicillamine) 0.0002 M